MNXR199264: ultra-long-chain-mono-unsaturated-acyl-[acyl-carrier protein]:malonyl-[acyl-carrier protein] C-acyltransferase (decarboxylating)

Reaction: CO2 (MNXM13) + Ultra-long-chain mono-unsaturated 3-oxo-fatty acyl-[acyl-carrier protein] (MNXM1562565) + Acyl-carrier protein (MNXM740694) = Ultra-long-chain mono-unsaturated acyl-[acyl-carrier protein] (MNXM1562564) + carboxyacetyl-[acyl-carrier protein] (MNXM731937)
Not balanced or not checked.
Compounds:
- CO2 (MNXM13; chebi:16526), CO2, charge 0, SMILES O=C=O
- Ultra-long-chain mono-unsaturated 3-oxo-fatty acyl-[acyl-carrier protein] (MNXM1562565; keggC:C22866), C5H6O2S*2, charge 0, SMILES [*]CCC(=O)CC(=O)S[*]
- Acyl-carrier protein (MNXM740694; keggC:C00229), H4S*, charge 0, SMILES [H]S[*]([H])([H])[H]
- Ultra-long-chain mono-unsaturated acyl-[acyl-carrier protein] (MNXM1562564; keggC:C22865), C5H8OS*2, charge 0, SMILES [*]CCCCC(=O)S[*]
- carboxyacetyl-[acyl-carrier protein] (MNXM731937; chebi:17330), C3H3O3S*, charge 0, SMILES [*]SC(=O)CC(=O)O
EC numbers: 2.3.1.293 (meromycolic acid 3-oxoacyl-(acyl carrier protein) synthase I)

The same reaction in each source database:
- KEGG R13266 (ultra-long-chain-mono-unsaturated-acyl-[acyl-carrier protein]:malonyl-[acyl-carrier protein] C-acyltransferase (decarboxylating)): Ultra-long-chain mono-unsaturated acyl-[acyl-carrier protein] + Malonyl-[acyl-carrier protein] <=> Ultra-long-chain mono-unsaturated 3-oxo-fatty acyl-[acyl-carrier protein] + CO2 + Acyl-carrier protein
